UDP-D-glucuronate biosynthetic process (from UDP-glucose) (Dmel)
GO-CAM causal activity model. Organism: Drosophila melanogaster.

Activities:
1. UTP:glucose-1-phosphate uridylyltransferase activity, enabled by Ugp [direct assay: PMID 22132858]
   alpha-D-glucose 1-phosphate(2-) => UDP-alpha-D-glucose(2-) [FB:FBrf0255270, GO_REF:0000024]
   occurs in: cytosol [PMID 25294944]
   part of: UDP-alpha-D-glucose metabolic process [PMID 22132858]
2. UDP-glucose 6-dehydrogenase activity, enabled by sgl [mutant phenotype: PMID 10806213]
   UDP-alpha-D-glucose(2-) => UDP-alpha-D-glucuronate(3-) [FB:FBrf0128668, PMID 10806213]
   occurs in: cytosol [GO_REF:0000111]
   part of: UDP-glucuronate biosynthetic process [PMID 9862465]

Gene products: Ugp, sgl